Targeting the WNT pathway- inhibitors in clinical trial
WNT as a driver and dependency in cancer. Marie J Parsons, et al. Cancer Discov. ;11(10):2413-2429. PMC8487948, F4

Schematic representation of the canonical WNT signaling pathway with inhibitors at various points along the pathway which are currently in clinical trials. Other validated inhibitors not yet in clinical trials are noted in parentheses. See also . Created with BioRender.com

Candidate Homo sapiens genes, from OCR of the figure and alias matching: WLS, LRP6, LRP5, PORCN, APC, TNKS, CTNNB1, BCL9, ZNRF3, RNF43, LGR4, LGR5, LGR6
